A compound

[Properties]
* Formula: C9H9N3O3
* Exact mass: 207.0644
* Mol weight: 207.19

[Reactions]
* Isoniazid + Pyruvate <=> this compound + H2O (R08253)

[Pathways]
* Drug metabolism - other enzymes (map00983)

The compound described above: Isoniazid pyruvate
KEGG compound C16624

[Cross-references]
* CAS: 1081-50-1
* PubChem: 51090950
* ChEBI: 80618
* J-GLOBAL: J27.998F
